MNXR146479: reaction in the MetaNetX namespace

Reaction: CMP + GP1c = CMP-N-acetylneuraminate + a ganglioside GQ1c (d18:1(4E))
Not balanced or not checked.
Compounds:
- CMP (MNXM1103302; chebi:60377), C9H12N3O8P, charge -2, SMILES NC1=NC(=O)N([C@@H]2O[C@H](COP(=O)([O-])[O-])[C@@H](O)[C@H]2O)C=C1
- GP1c (MNXM13320; keggG:G00122)
- CMP-N-acetylneuraminate (MNXM728327; keggG:G10616)
- a ganglioside GQ1c (d18:1(4E)) (MNXM9260; chebi:87791), C89H143N6O55*, charge -4, SMILES [*]C(=O)N[C@@H](CO[C@@H]1O[C@H](CO)[C@@H](O[C@@H]2O[C@H](CO)[C@H](O[C@@H]3O[C@H](CO)[C@H](O)[C@H](O[C@@H]4O[C@H](CO)[C@H](O)[C@H](O[C@]5(C(=O)[O-])C[C@H](O)[C@@H](NC(C)=O)[C@H]([C@H](O)[C@H](O)CO)O5)[C@H]4O)[C@H]3NC(C)=O)[C@H](O[C@]3(C(=O)[O-])C[C@H](O)[C@@H](NC(C)=O)[C@H]([C@H](O)[C@@H](CO)O[C@]4(C(=O)[O-])C[C@H](O)[C@@H](NC(C)=O)[C@H]([C@H](O)[C@@H](CO)O[C@]5(C(=O)[O-])C[C@H](O)[C@@H](NC(C)=O)[C@H]([C@H](O)[C@H](O)CO)O5)O4)O3)[C@H]2O)[C@H](O)[C@H]1O)[C@H](O)/C=C/CCCCCCCCCCCCC
EC numbers: 2.4.99.-

The same reaction in each source database:
- KEGG R05955: CMP-N-acetylneuraminate + GQ1c <=> CMP + GP1c
